MOB3C: innate immunity interactions
Curated in InnateDB. Organism: Homo sapiens.

APP physically associates with MOB3C (MOBKL2C) (physical association). protein array, PMID 21832049